Emerging role of the KCTD proteins in cancer
The emerging role of the KCTD proteins in cancer. Annapaola Angrisani, et al. Cell Commun Signal. 2021;19:56. PMC8127222, F1

Group B KCTDs (KCASH family) suppress Hh/Gli1-dependent tumorigenesis. An example of cooperation between KCTD members. The Hh pathway is activated in the presence of SHh ligand, which binding to PTCH abolishes PTCH-mediated SMO inhibition allowing SMO to translocate into the primary cilium. Subsequently, ciliary trafficking of Hh pathway components leads to activation and transport of the transcription factor Gli1 towards the nucleus, where it transcribes target genes involved in proliferation and tumorigenesis. Along the way, Gli1 is kept transcriptionally active by HDAC1 deacetylation. The three members of the KCASH family act as negative regulators, promoting the ubiquitination and proteasomal degradation of HDAC1, thereby inhibiting transcriptional activity of Gli1. In this context, another KCTD protein, KCTD15, positively regulates KCASH2KCTD21 protein levels, enhancing its inhibitory activity. SHh: Sonic Hedgehog. PTCH: Patched

Automatic matches of the figure's words to Homo sapiens gene names (unchecked): SHH, SMO, GLI1, HDAC1, KCTD15
Automatic matches of the figure's words to Mus musculus gene names (unchecked): Shh, Smo, Gli1, ac, Hdac1, Kctd15
